Curated chemical-gene interactions, Comparative Toxicogenomics Database (part 10 of 14)
Organism: Mus musculus

- [Tetrachlorodibenzodioxin co-treated with the compound] results in increased expression of PCDHGA12 mRNA (PMID 17942748)
- [Tetrachlorodibenzodioxin co-treated with the compound] results in decreased expression of PCK1 mRNA (PMID 17942748)
- Fulvestrant inhibits the reaction [the compound results in increased expression of PCNA mRNA] (PMID 16467188)
- [Tetrachlorodibenzodioxin co-treated with the compound] results in increased expression of PCNA mRNA (PMID 17942748)
- [Tetrachlorodibenzodioxin co-treated with the compound] results in increased expression of PCNT mRNA (PMID 17942748)
- [Tetrachlorodibenzodioxin co-treated with the compound] results in increased expression of PCNX1 mRNA (PMID 17942748)
- [Tetrachlorodibenzodioxin co-treated with the compound] results in increased expression of PCNX3 mRNA (PMID 17942748)
- [Tetrachlorodibenzodioxin co-treated with the compound] results in decreased expression of PCOLCE mRNA (PMID 17942748)
- [Tetrachlorodibenzodioxin co-treated with the compound] results in increased expression of PCP4 mRNA (PMID 17942748)
- [Tetrachlorodibenzodioxin co-treated with the compound] results in increased expression of PCSK6 mRNA (PMID 17942748)
- [Tetrachlorodibenzodioxin co-treated with the compound] results in increased expression of PCSK7 mRNA (PMID 17942748)
- [Tetrachlorodibenzodioxin co-treated with the compound] results in increased expression of PCYT1A mRNA (PMID 17942748)
- [Tetrachlorodibenzodioxin co-treated with the compound] results in increased expression of PDAP1 mRNA (PMID 17942748)
- [Tetrachlorodibenzodioxin co-treated with the compound] results in increased expression of PDCD2 mRNA (PMID 17942748)
- [Tetrachlorodibenzodioxin co-treated with the compound] results in increased expression of PDCD6 mRNA (PMID 17942748)
- [Tetrachlorodibenzodioxin co-treated with the compound] results in increased expression of PDE1A mRNA (PMID 17942748)
- [Tetrachlorodibenzodioxin co-treated with the compound] results in increased expression of PDE4DIP mRNA (PMID 17942748)
- [Tetrachlorodibenzodioxin co-treated with the compound] results in increased expression of PDE6D mRNA (PMID 17942748)
- [Tetrachlorodibenzodioxin co-treated with the compound] results in increased expression of PDGFA mRNA (PMID 17942748)
- [Tetrachlorodibenzodioxin co-treated with the compound] results in increased expression of PDGFRB mRNA (PMID 17942748)
- [Tetrachlorodibenzodioxin co-treated with the compound] results in increased expression of PDHA1 mRNA (PMID 17942748)
- [Tetrachlorodibenzodioxin co-treated with the compound] results in increased expression of PDHB mRNA (PMID 17942748)
- [Tetrachlorodibenzodioxin co-treated with the compound] results in increased expression of PDHX mRNA (PMID 17942748)
- [Tetrachlorodibenzodioxin co-treated with the compound] results in increased expression of PDIA4 mRNA (PMID 17942748)
- [Tetrachlorodibenzodioxin co-treated with the compound] results in decreased expression of PDK2 mRNA (PMID 17942748)
- [Tetrachlorodibenzodioxin co-treated with the compound] results in increased expression of PDK3 mRNA (PMID 17942748)
- [Tetrachlorodibenzodioxin co-treated with the compound] results in increased expression of PDLIM1 mRNA (PMID 17942748)
- [Tetrachlorodibenzodioxin co-treated with the compound] results in increased expression of PDLIM3 mRNA (PMID 17942748)
- [Tetrachlorodibenzodioxin co-treated with the compound] results in increased expression of PDLIM4 mRNA (PMID 17942748)
- [Tetrachlorodibenzodioxin co-treated with the compound] results in increased expression of PDPK1 mRNA (PMID 17942748)
- [Tetrachlorodibenzodioxin co-treated with the compound] results in increased expression of PDPN mRNA (PMID 17942748)
- [Tetrachlorodibenzodioxin co-treated with the compound] results in increased expression of PDXP mRNA (PMID 17942748)
- [Tetrachlorodibenzodioxin co-treated with the compound] results in increased expression of PELO mRNA (PMID 17942748)
- [Tetrachlorodibenzodioxin co-treated with the compound] results in decreased expression of PENK mRNA (PMID 17942748)
- [Tetrachlorodibenzodioxin co-treated with the compound] results in increased expression of PEPD mRNA (PMID 17942748)
- [Tetrachlorodibenzodioxin co-treated with the compound] results in decreased expression of PES1 mRNA (PMID 17942748)
- [Tetrachlorodibenzodioxin co-treated with the compound] results in increased expression of PEX11B mRNA (PMID 17942748)
- [Tetrachlorodibenzodioxin co-treated with the compound] results in increased expression of PEX2 mRNA (PMID 17942748)
- [Tetrachlorodibenzodioxin co-treated with the compound] results in increased expression of PEX3 mRNA (PMID 17942748)
- [Tetrachlorodibenzodioxin co-treated with the compound] results in increased expression of PEX6 mRNA (PMID 17942748)
- [Tetrachlorodibenzodioxin co-treated with the compound] results in increased expression of PFDN1 mRNA (PMID 17942748)
- [Tetrachlorodibenzodioxin co-treated with the compound] results in increased expression of PFDN6 mRNA (PMID 17942748)
- [Tetrachlorodibenzodioxin co-treated with the compound] results in increased expression of PFKM mRNA (PMID 17942748)
- [Tetrachlorodibenzodioxin co-treated with the compound] results in increased expression of PFN1 mRNA (PMID 17942748)
- [Tetrachlorodibenzodioxin co-treated with the compound] results in increased expression of PGAM2 mRNA (PMID 17942748)
- [Tetrachlorodibenzodioxin co-treated with the compound] results in increased expression of PGD mRNA (PMID 17942748)
- [Tetrachlorodibenzodioxin co-treated with the compound] results in increased expression of PGF mRNA (PMID 17942748)
- [Ibuprofen co-treated with hydroxyibuprofen co-treated with Diclofenac co-treated with the compound] results in decreased expression of PGK2 mRNA (PMID 37844793)
- [Tetrachlorodibenzodioxin co-treated with the compound] results in increased expression of PGLYRP1 mRNA (PMID 17942748)
- [Tetrachlorodibenzodioxin co-treated with the compound] results in increased expression of PGM1 mRNA (PMID 17942748)
- [Tetrachlorodibenzodioxin co-treated with the compound] results in increased expression of PHB1 mRNA (PMID 17942748)
- [Tetrachlorodibenzodioxin co-treated with the compound] results in increased expression of PHB2 mRNA (PMID 17942748)
- [Tetrachlorodibenzodioxin co-treated with the compound] results in increased expression of PHC2 mRNA (PMID 17942748)
- [Tetrachlorodibenzodioxin co-treated with the compound] results in increased expression of PHF5A mRNA (PMID 17942748)
- [Tetrachlorodibenzodioxin co-treated with the compound] results in increased expression of PHF7 mRNA (PMID 17942748)
- [Tetrachlorodibenzodioxin co-treated with the compound] results in increased expression of PHGDH mRNA (PMID 17942748)
- [Tetrachlorodibenzodioxin co-treated with the compound] results in increased expression of PHLDA2 mRNA (PMID 17942748)
- [Tetrachlorodibenzodioxin co-treated with the compound] results in increased expression of PHLDB1 mRNA (PMID 17942748)
- [Tetrachlorodibenzodioxin co-treated with the compound] results in increased expression of PHOX2A mRNA (PMID 17942748)
- [Tetrachlorodibenzodioxin co-treated with the compound] results in increased expression of PHYH mRNA (PMID 17942748)
- [Tetrachlorodibenzodioxin co-treated with the compound] results in increased expression of PHYHIP mRNA (PMID 17942748)
- [Tetrachlorodibenzodioxin co-treated with the compound] results in increased expression of PIAS2 mRNA (PMID 17942748)
- [Tetrachlorodibenzodioxin co-treated with the compound] results in increased expression of PICK1 mRNA (PMID 17942748)
- [Tetrachlorodibenzodioxin co-treated with the compound] results in increased expression of PIGK mRNA (PMID 17942748)
- [Tetrachlorodibenzodioxin co-treated with the compound] results in increased expression of PIGQ mRNA (PMID 17942748)
- [Tetrachlorodibenzodioxin co-treated with the compound] results in increased expression of PIK3C2A mRNA (PMID 17942748)
- [Tetrachlorodibenzodioxin co-treated with the compound] results in increased expression of PIM2 mRNA (PMID 17942748)
- [Tetrachlorodibenzodioxin co-treated with the compound] results in increased expression of PIM3 mRNA (PMID 17942748)
- [Tetrachlorodibenzodioxin co-treated with the compound] results in increased expression of PIN1 mRNA (PMID 17942748)
- [Tetrachlorodibenzodioxin co-treated with the compound] results in increased expression of PIN4 mRNA (PMID 17942748)
- [Tetrachlorodibenzodioxin co-treated with the compound] results in decreased expression of PINK1 mRNA (PMID 17942748)
- [Tetrachlorodibenzodioxin co-treated with the compound] results in increased expression of PIP5K1C mRNA (PMID 17942748)
- [Tetrachlorodibenzodioxin co-treated with the compound] results in increased expression of PITPNA mRNA (PMID 17942748)
- [Tetrachlorodibenzodioxin co-treated with the compound] results in increased expression of PITRM1 mRNA (PMID 17942748)
- [Tetrachlorodibenzodioxin co-treated with the compound] results in increased expression of PIWIL1 mRNA (PMID 17942748)
- [Tetrachlorodibenzodioxin co-treated with the compound] results in increased expression of PIWIL2 mRNA (PMID 17942748)
- [Tetrachlorodibenzodioxin co-treated with the compound] results in increased expression of PKIB mRNA (PMID 17942748)
- [Tetrachlorodibenzodioxin co-treated with the compound] results in increased expression of PKIG mRNA (PMID 17942748)
- [lard co-treated with Cholesterol co-treated with Sucrose co-treated with the compound] results in increased expression of PKLR mRNA (PMID 24440342)
- [Tetrachlorodibenzodioxin co-treated with the compound] results in increased expression of PKN2 mRNA (PMID 17942748)
- [Tetrachlorodibenzodioxin co-treated with the compound] results in increased expression of PKP4 mRNA (PMID 17942748)
- [Tetrachlorodibenzodioxin co-treated with the compound] results in increased expression of PLA2G10 mRNA (PMID 17942748)
- [Tetrachlorodibenzodioxin co-treated with the compound] results in increased expression of PLA2G2A mRNA (PMID 17942748)
- [Tetrachlorodibenzodioxin co-treated with the compound] results in increased expression of PLAC1 mRNA (PMID 17942748)
- [Tetrachlorodibenzodioxin co-treated with the compound] results in increased expression of PLAUR mRNA (PMID 17942748)
- [Tetrachlorodibenzodioxin co-treated with the compound] results in increased expression of PLCD4 mRNA (PMID 17942748)
- [Tetrachlorodibenzodioxin co-treated with the compound] results in increased expression of PLCG2 mRNA (PMID 17942748)
- [Tetrachlorodibenzodioxin co-treated with the compound] results in increased expression of PLD2 mRNA (PMID 17942748)
- [Tetrachlorodibenzodioxin co-treated with the compound] results in increased expression of PLEK2 mRNA (PMID 17942748)
- [Tetrachlorodibenzodioxin co-treated with the compound] results in increased expression of PLEKHA3 mRNA (PMID 17942748)
- [Tetrachlorodibenzodioxin co-treated with the compound] results in increased expression of PLEKHB1 mRNA (PMID 17942748)
- [Tetrachlorodibenzodioxin co-treated with the compound] results in increased expression of PLEKHB2 mRNA (PMID 17942748)
- [Tetrachlorodibenzodioxin co-treated with the compound] results in increased expression of PLEKHG2 mRNA (PMID 17942748)
- [Tetrachlorodibenzodioxin co-treated with the compound] results in increased expression of PLEKHH2 mRNA (PMID 17942748)
- [Tetrachlorodibenzodioxin co-treated with the compound] results in increased expression of PLK4 mRNA (PMID 17942748)
- [Tetrachlorodibenzodioxin co-treated with the compound] results in increased expression of PLOD3 mRNA (PMID 17942748)
- [Tetrachlorodibenzodioxin co-treated with the compound] results in increased expression of PLPP1 mRNA (PMID 17942748)
- [Tetrachlorodibenzodioxin co-treated with the compound] results in increased expression of PLXDC2 mRNA (PMID 17942748)
- [Tetrachlorodibenzodioxin co-treated with the compound] results in increased expression of PMM1 mRNA (PMID 17942748)
- [Tetrachlorodibenzodioxin co-treated with the compound] results in increased expression of PMPCA mRNA (PMID 17942748)
- [Tetrachlorodibenzodioxin co-treated with the compound] results in increased expression of PMPCB mRNA (PMID 17942748)
- [Tetrachlorodibenzodioxin co-treated with the compound] results in increased expression of PNKP mRNA (PMID 17942748)
- [Tetrachlorodibenzodioxin co-treated with the compound] results in increased expression of PNLIPRP1 mRNA (PMID 17942748)
- [Tetrachlorodibenzodioxin co-treated with the compound] results in increased expression of PNLIPRP2 mRNA (PMID 17942748)
- [Tetrachlorodibenzodioxin co-treated with the compound] results in decreased expression of PNPLA2 mRNA (PMID 17942748)
- [Tetrachlorodibenzodioxin co-treated with the compound] results in increased expression of PNPLA3 mRNA (PMID 17942748)
- [Tetrachlorodibenzodioxin co-treated with the compound] results in increased expression of PNPO mRNA (PMID 17942748)
- [Tetrachlorodibenzodioxin co-treated with the compound] results in decreased expression of POGLUT2 mRNA (PMID 17942748)
- [Tetrachlorodibenzodioxin co-treated with the compound] results in increased expression of POLD1 mRNA (PMID 17942748)
- [Tetrachlorodibenzodioxin co-treated with the compound] results in increased expression of POLD2 mRNA (PMID 17942748)
- [Tetrachlorodibenzodioxin co-treated with the compound] results in increased expression of POLD4 mRNA (PMID 17942748)
- [Tetrachlorodibenzodioxin co-treated with the compound] results in increased expression of POLDIP2 mRNA (PMID 17942748)
- [Tetrachlorodibenzodioxin co-treated with the compound] results in increased expression of POLE mRNA (PMID 17942748)
- [Tetrachlorodibenzodioxin co-treated with the compound] results in increased expression of POLE2 mRNA (PMID 17942748)
- [Tetrachlorodibenzodioxin co-treated with the compound] results in increased expression of POLE3 mRNA (PMID 17942748)
- [Tetrachlorodibenzodioxin co-treated with the compound] results in increased expression of POLE4 mRNA (PMID 17942748)
- [Tetrachlorodibenzodioxin co-treated with the compound] results in increased expression of POLG2 mRNA (PMID 17942748)
- [Tetrachlorodibenzodioxin co-treated with the compound] results in increased expression of POLL mRNA (PMID 17942748)
- [Tetrachlorodibenzodioxin co-treated with the compound] results in increased expression of POLR1A mRNA (PMID 17942748)
- [Tetrachlorodibenzodioxin co-treated with the compound] results in increased expression of POLR1C mRNA (PMID 17942748)
- [Tetrachlorodibenzodioxin co-treated with the compound] results in increased expression of POLR1D mRNA (PMID 17942748)
- [Tetrachlorodibenzodioxin co-treated with the compound] results in increased expression of POLR1F mRNA (PMID 17942748)
- [Tetrachlorodibenzodioxin co-treated with the compound] results in increased expression of POLR1H mRNA (PMID 17942748)
- [Tetrachlorodibenzodioxin co-treated with the compound] results in increased expression of POLR2B mRNA (PMID 17942748)
- [Tetrachlorodibenzodioxin co-treated with the compound] results in increased expression of POLR2C mRNA (PMID 17942748)
- [Tetrachlorodibenzodioxin co-treated with the compound] results in increased expression of POLR2D mRNA (PMID 17942748)
- [Tetrachlorodibenzodioxin co-treated with the compound] results in increased expression of POLR2E mRNA (PMID 17942748)
- [Tetrachlorodibenzodioxin co-treated with the compound] results in increased expression of POLR2G mRNA (PMID 17942748)
- [Tetrachlorodibenzodioxin co-treated with the compound] results in increased expression of POLR2J mRNA (PMID 17942748)
- [Tetrachlorodibenzodioxin co-treated with the compound] results in increased expression of POLR2K mRNA (PMID 17942748)
- [Tetrachlorodibenzodioxin co-treated with the compound] results in increased expression of POLR3F mRNA (PMID 17942748)
- [Tetrachlorodibenzodioxin co-treated with the compound] results in increased expression of POLR3K mRNA (PMID 17942748)
- [Tetrachlorodibenzodioxin co-treated with the compound] results in increased expression of POLRMT mRNA (PMID 17942748)
- [Tetrachlorodibenzodioxin co-treated with the compound] results in increased expression of POMC mRNA (PMID 17942748)
- [Tetrachlorodibenzodioxin co-treated with the compound] results in increased expression of POMT1 mRNA (PMID 17942748)
- [the compound co-treated with Desogestrel] affects the activity of PON1 protein (PMID 17541152)
- [the compound co-treated with Levonorgestrel] affects the activity of PON1 protein (PMID 17541152)
- [Tetrachlorodibenzodioxin co-treated with the compound] results in increased expression of PON1 mRNA (PMID 17942748)
- [Tetrachlorodibenzodioxin co-treated with the compound] results in increased expression of POP1 mRNA (PMID 17942748)
- [Tetrachlorodibenzodioxin co-treated with the compound] results in increased expression of POP4 mRNA (PMID 17942748)
- [Tetrachlorodibenzodioxin co-treated with the compound] results in increased expression of POP5 mRNA (PMID 17942748)
- [Tetrachlorodibenzodioxin co-treated with the compound] results in increased expression of POP7 mRNA (PMID 17942748)
- [Tetrachlorodibenzodioxin co-treated with the compound] results in increased expression of POR mRNA (PMID 17942748)
- [Tetrachlorodibenzodioxin co-treated with the compound] results in increased expression of PPAN mRNA (PMID 17942748)
- the compound promotes the reaction [[lard co-treated with Cholesterol co-treated with Sucrose] results in increased expression of PPARA mRNA] (PMID 24440342)
- [Tetrachlorodibenzodioxin co-treated with the compound] results in increased expression of PPARA mRNA (PMID 17942748)
- [Tetrachlorodibenzodioxin co-treated with the compound] results in increased expression of PPAT mRNA (PMID 17942748)
- [Tetrachlorodibenzodioxin co-treated with the compound] results in increased expression of PPHLN1 mRNA (PMID 17942748)
- [Tetrachlorodibenzodioxin co-treated with the compound] results in increased expression of PPIC mRNA (PMID 17942748)
- [Tetrachlorodibenzodioxin co-treated with the compound] results in increased expression of PPIF mRNA (PMID 17942748)
- [Tetrachlorodibenzodioxin co-treated with the compound] results in increased expression of PPIH mRNA (PMID 17942748)
- [Tetrachlorodibenzodioxin co-treated with the compound] results in increased expression of PPIL2 mRNA (PMID 17942748)
- [Tetrachlorodibenzodioxin co-treated with the compound] results in increased expression of PPM1A mRNA (PMID 17942748)
- [Tetrachlorodibenzodioxin co-treated with the compound] results in increased expression of PPM1G mRNA (PMID 17942748)
- [Tetrachlorodibenzodioxin co-treated with the compound] results in increased expression of PPOX mRNA (PMID 17942748)
- [Tetrachlorodibenzodioxin co-treated with the compound] results in increased expression of PPP1CC mRNA (PMID 17942748)
- [Tetrachlorodibenzodioxin co-treated with the compound] results in increased expression of PPP1R15B mRNA (PMID 17942748)
- [Tetrachlorodibenzodioxin co-treated with the compound] results in increased expression of PPP1R1A mRNA (PMID 17942748)
- [Tetrachlorodibenzodioxin co-treated with the compound] results in increased expression of PPP1R8 mRNA (PMID 17942748)
- [Tetrachlorodibenzodioxin co-treated with the compound] results in increased expression of PPP2CA mRNA (PMID 17942748)
- [Tetrachlorodibenzodioxin co-treated with the compound] results in increased expression of PPP2R2A mRNA (PMID 17942748)
- [Tetrachlorodibenzodioxin co-treated with the compound] results in increased expression of PPP2R2C mRNA (PMID 17942748)
- [Tetrachlorodibenzodioxin co-treated with the compound] results in increased expression of PPP2R5B mRNA (PMID 17942748)
- [Tetrachlorodibenzodioxin co-treated with the compound] results in increased expression of PPP2R5E mRNA (PMID 17942748)
- [Tetrachlorodibenzodioxin co-treated with the compound] results in increased expression of PPP3CB mRNA (PMID 17942748)
- [Tetrachlorodibenzodioxin co-treated with the compound] results in increased expression of PPP4R1 mRNA (PMID 17942748)
- [Tetrachlorodibenzodioxin co-treated with the compound] results in increased expression of PPP5C mRNA (PMID 17942748)
- [Tetrachlorodibenzodioxin co-treated with the compound] results in increased expression of PPP6C mRNA (PMID 17942748)
- [Tetrachlorodibenzodioxin co-treated with the compound] results in increased expression of PPRC1 mRNA (PMID 17942748)
- [Tetrachlorodibenzodioxin co-treated with the compound] results in increased expression of PPY mRNA (PMID 17942748)
- [Tetrachlorodibenzodioxin co-treated with the compound] results in increased expression of PQBP1 mRNA (PMID 17942748)
- [Tetrachlorodibenzodioxin co-treated with the compound] results in increased expression of PRAP1 mRNA (PMID 17942748)
- [Tetrachlorodibenzodioxin co-treated with the compound] results in increased expression of PRDX2 mRNA (PMID 17942748)
- [Tetrachlorodibenzodioxin co-treated with the compound] results in increased expression of PRDX3 mRNA (PMID 17942748)
- [Tetrachlorodibenzodioxin co-treated with the compound] results in increased expression of PRDX4 mRNA (PMID 17942748)
- [Tetrachlorodibenzodioxin co-treated with the compound] results in increased expression of PREB mRNA (PMID 17942748)
- [Tetrachlorodibenzodioxin co-treated with the compound] results in increased expression of PREP mRNA (PMID 17942748)
- [Tetrachlorodibenzodioxin co-treated with the compound] results in increased expression of PRG2 mRNA (PMID 17942748)
- [Tetrachlorodibenzodioxin co-treated with the compound] results in increased expression of PRG3 mRNA (PMID 17942748)
- [Tetrachlorodibenzodioxin co-treated with the compound] results in increased expression of PRG4 mRNA (PMID 17942748)
- [Tetrachlorodibenzodioxin co-treated with the compound] results in increased expression of PRICKLE3 mRNA (PMID 17942748)
- [Tetrachlorodibenzodioxin co-treated with the compound] results in increased expression of PRIM1 mRNA (PMID 17942748)
- [Tetrachlorodibenzodioxin co-treated with the compound] results in decreased expression of PRIM2 mRNA (PMID 17942748)
- [Tetrachlorodibenzodioxin co-treated with the compound] results in increased expression of PRKAA2 mRNA (PMID 17942748)
- [Tetrachlorodibenzodioxin co-treated with the compound] results in increased expression of PRKAG1 mRNA (PMID 17942748)
- [Tetrachlorodibenzodioxin co-treated with the compound] results in increased expression of PRKAR1A mRNA (PMID 17942748)
- [Tetrachlorodibenzodioxin co-treated with the compound] results in increased expression of PRKAR1B mRNA (PMID 17942748)
- [Tetrachlorodibenzodioxin co-treated with the compound] results in increased expression of PRKCH mRNA (PMID 17942748)
- [Tetrachlorodibenzodioxin co-treated with the compound] results in increased expression of PRKCZ mRNA (PMID 17942748)
- [Tetrachlorodibenzodioxin co-treated with the compound] results in increased expression of PRKG2 mRNA (PMID 17942748)
- [Tetrachlorodibenzodioxin co-treated with the compound] results in increased expression of PRKRIP1 mRNA (PMID 17942748)
- [Tetrachlorodibenzodioxin co-treated with the compound] results in increased expression of PRL mRNA (PMID 17942748)
- [Tetrachlorodibenzodioxin co-treated with the compound] results in increased expression of PRL6A1 mRNA (PMID 17942748)
- [Ibuprofen co-treated with hydroxyibuprofen co-treated with Diclofenac co-treated with the compound] results in decreased expression of PRM1 mRNA (PMID 37844793)
- [Tetrachlorodibenzodioxin co-treated with the compound] results in increased expression of PRM3 mRNA (PMID 17942748)
- [Tetrachlorodibenzodioxin co-treated with the compound] results in increased expression of PRMT1 mRNA (PMID 17942748)
- [Tetrachlorodibenzodioxin co-treated with the compound] results in increased expression of PRNP mRNA (PMID 17942748)
- [Tetrachlorodibenzodioxin co-treated with the compound] results in increased expression of PRPF18 mRNA (PMID 17942748)
- [Tetrachlorodibenzodioxin co-treated with the compound] results in increased expression of PRPF19 mRNA (PMID 17942748)
- [Tetrachlorodibenzodioxin co-treated with the compound] results in increased expression of PRPF3 mRNA (PMID 17942748)
- [Tetrachlorodibenzodioxin co-treated with the compound] results in increased expression of PRPF31 mRNA (PMID 17942748)
- [Tetrachlorodibenzodioxin co-treated with the compound] results in increased expression of PRPF4B mRNA (PMID 17942748)
- [Tetrachlorodibenzodioxin co-treated with the compound] results in increased expression of PRPF8 mRNA (PMID 17942748)
- [Tetrachlorodibenzodioxin co-treated with the compound] results in increased expression of PRPSAP1 mRNA (PMID 17942748)
- [Tetrachlorodibenzodioxin co-treated with the compound] results in increased expression of PRRG2 mRNA (PMID 17942748)
- [Tetrachlorodibenzodioxin co-treated with the compound] results in increased expression of PRSS16 mRNA (PMID 17942748)
- [Tetrachlorodibenzodioxin co-treated with the compound] results in increased expression of PSIP1 mRNA (PMID 17942748)
- [Tetrachlorodibenzodioxin co-treated with the compound] results in increased expression of PSMA1 mRNA (PMID 17942748)
- [Tetrachlorodibenzodioxin co-treated with the compound] results in increased expression of PSMA2 mRNA (PMID 17942748)
- [Tetrachlorodibenzodioxin co-treated with the compound] results in increased expression of PSMA4 mRNA (PMID 17942748)
- [Tetrachlorodibenzodioxin co-treated with the compound] results in increased expression of PSMA5 mRNA (PMID 17942748)
- [Tetrachlorodibenzodioxin co-treated with the compound] results in increased expression of PSMA6 mRNA (PMID 17942748)
- [Tetrachlorodibenzodioxin co-treated with the compound] results in increased expression of PSMA7 mRNA (PMID 17942748)
- [Tetrachlorodibenzodioxin co-treated with the compound] results in increased expression of PSMB1 mRNA (PMID 17942748)
- [Tetrachlorodibenzodioxin co-treated with the compound] results in increased expression of PSMB2 mRNA (PMID 17942748)
- [Tetrachlorodibenzodioxin co-treated with the compound] results in increased expression of PSMB3 mRNA (PMID 17942748)
- [Tetrachlorodibenzodioxin co-treated with the compound] results in increased expression of PSMB4 mRNA (PMID 17942748)
- [Tetrachlorodibenzodioxin co-treated with the compound] results in increased expression of PSMB5 mRNA (PMID 17942748)
- [Tetrachlorodibenzodioxin co-treated with the compound] results in increased expression of PSMC2 mRNA (PMID 17942748)
- [Tetrachlorodibenzodioxin co-treated with the compound] results in increased expression of PSMC3 mRNA (PMID 17942748)
- [Tetrachlorodibenzodioxin co-treated with the compound] results in increased expression of PSMC3IP mRNA (PMID 17942748)
- [Tetrachlorodibenzodioxin co-treated with the compound] results in increased expression of PSMC6 mRNA (PMID 17942748)
- [Tetrachlorodibenzodioxin co-treated with the compound] results in increased expression of PSMD13 mRNA (PMID 17942748)
- [Tetrachlorodibenzodioxin co-treated with the compound] results in increased expression of PSMD14 mRNA (PMID 17942748)
- [Tetrachlorodibenzodioxin co-treated with the compound] results in increased expression of PSMD2 mRNA (PMID 17942748)
- [Tetrachlorodibenzodioxin co-treated with the compound] results in increased expression of PSMD7 mRNA (PMID 17942748)
- [Tetrachlorodibenzodioxin co-treated with the compound] results in increased expression of PSMD8 mRNA (PMID 17942748)
- [Tetrachlorodibenzodioxin co-treated with the compound] results in increased expression of PSME3 mRNA (PMID 17942748)
- [Tetrachlorodibenzodioxin co-treated with the compound] results in increased expression of PSMF1 mRNA (PMID 17942748)
- [Tetrachlorodibenzodioxin co-treated with the compound] results in increased expression of PSMG2 mRNA (PMID 17942748)
- [Tetrachlorodibenzodioxin co-treated with the compound] results in increased expression of PSPC1 mRNA (PMID 17942748)
- [Tetrachlorodibenzodioxin co-treated with the compound] results in increased expression of PTBP3 mRNA (PMID 17942748)
- [Tetrachlorodibenzodioxin co-treated with the compound] results in decreased expression of PTCH1 mRNA (PMID 17942748)
- [Tetrachlorodibenzodioxin co-treated with the compound] results in increased expression of PTDSS1 mRNA (PMID 17942748)
- [Tetrachlorodibenzodioxin co-treated with the compound] results in increased expression of PTEN mRNA (PMID 17942748)
- [Tetrachlorodibenzodioxin co-treated with the compound] results in increased expression of PTGER2 mRNA (PMID 17942748)
- [Tetrachlorodibenzodioxin co-treated with the compound] results in increased expression of PTGER4 mRNA (PMID 17942748)
- [Ibuprofen co-treated with hydroxyibuprofen co-treated with Diclofenac co-treated with the compound] results in decreased expression of PTGES2 mRNA (PMID 37844793)
- [Ibuprofen co-treated with hydroxyibuprofen co-treated with Diclofenac co-treated with the compound] results in decreased expression of PTGIS mRNA (PMID 37844793)
- [Tetrachlorodibenzodioxin co-treated with the compound] results in increased expression of PTGR1 mRNA (PMID 17942748)
- [Tetrachlorodibenzodioxin co-treated with the compound] results in increased expression of PTGR2 mRNA (PMID 17942748)
- [Tetrachlorodibenzodioxin co-treated with the compound] results in increased expression of PTGR3 mRNA (PMID 17942748)
- [Tetrachlorodibenzodioxin co-treated with the compound] results in increased expression of PTGS1 mRNA (PMID 17942748)
- [Tetrachlorodibenzodioxin co-treated with the compound] results in increased expression of PTK2 mRNA (PMID 17942748)
- [Tetrachlorodibenzodioxin co-treated with the compound] results in decreased expression of PTN mRNA (PMID 17942748)
- [Tetrachlorodibenzodioxin co-treated with the compound] results in increased expression of PTOV1 mRNA (PMID 17942748)
- [Tetrachlorodibenzodioxin co-treated with the compound] results in increased expression of PTPN1 mRNA (PMID 17942748)

Compound: Ethinyl Estradiol (MeSH D004997)
